Pathway: 3-deoxy-D-manno-octulosonate biosynthesis
Organism: Stenotrophomonas maltophilia (strain K279a)

Class: Carbohydrate biosynthesis

Sub-pathway: 3-deoxy-D-manno-octulosonate from D-ribulose 5-phosphate
Step 2 of 3: 2-dehydro-3-deoxyphosphooctonate aldolase, gene kdsA (Smlt1712), UniProt B2FK85, EC 2.5.1.55
  D-arabinose 5-phosphate + phosphoenolpyruvate + H2O = 3-deoxy-alpha-D-manno-2-octulosonate-8-phosphate + phosphate [RHEA:14053]
  Location: Cytoplasm
  Evidence for the pathway: by sequence model
